Organism: Synechococcus sp. (strain WH7803)

Sub-pathway: D-glyceraldehyde 3-phosphate from glycerone phosphate
Step 1 of 1: Triosephosphate isomerase, gene tpiA (SynWH7803_1435), UniProt A5GLP6, EC 5.3.1.1
  D-glyceraldehyde 3-phosphate = dihydroxyacetone phosphate [RHEA:18585]
  Location: Cytoplasm
  Evidence for the pathway: by sequence model

Sub-pathway: pyruvate from D-glyceraldehyde 3-phosphate
Step 2 of 5: Phosphoglycerate kinase, gene pgk (SynWH7803_2351), UniProt A5GPB2, EC 2.7.2.3
  (2R)-3-phosphoglycerate + ATP = (2R)-3-phospho-glyceroyl phosphate + ADP [RHEA:14801]
  Location: Cytoplasm
  Evidence for the pathway: by sequence model
Step 4 of 5: Enolase, gene eno (SynWH7803_2379), UniProt A5GPE0, EC 4.2.1.11
  (2R)-2-phosphoglycerate = phosphoenolpyruvate + H2O [RHEA:10164]
  Cofactors: Mg(2+)
  Location: Cytoplasm. Secreted. Cell surface
  Evidence for the pathway: by sequence model

Pathway: glycolysis (carbohydrate degradation) in Synechococcus sp. (strain WH7803).
